A KEGG reference pathway (all organisms)

Interactions and regulation:
- Key: -> activation, -| inhibition, => induced expression, =| repressed expression, --- binding, -+- dissociation, ..> indirect effect, -/- lost interaction, ... state change.
- GSK3B -| CCND1/CCND2/CCND3 (phosphorylation)
- the complex of RBL1 + E2F4_5 + TFDP1/TFDP2 =| MYC
- MYC -| ZBTB17
- ZBTB17 => CDKN2B
- CDKN2B -| the complex of CDK4/CDK6 + CCND1/CCND2/CCND3
- the complex of CDK4/CDK6 + CCND1/CCND2/CCND3 -| RBL1/RBL2; RB1 (phosphorylation)
- RBL1/RBL2 -+- the complex of TFDP1/TFDP2 + E2F4_5
- RB1 -+- the complex of TFDP1/TFDP2 + transcription factor E2F1/transcription factor E2F2/transcription factor E2F3
- the complex of TFDP1/TFDP2 + transcription factor E2F1/transcription factor E2F2/transcription factor E2F3 => CCNE
- the complex of SMAD4 + SMAD2/SMAD3 => CDKN2B; CDKN1A
- the complex of SMAD4 + SMAD2/SMAD3 =| MYC
- CDKN1A -| the complex of CDK4/CDK6 + CCND1/CCND2/CCND3; the complex of CDK2 + CCNE; the complex of CDK2 + CCNA
- the complex of CDK2 + CCNE -| CDKN1B/CDKN1C; RB1 (phosphorylation)
- CDKN1B/CDKN1C --- the complex of CDK4/CDK6 + CCND1/CCND2/CCND3
- CDKN1B/CDKN1C -| the complex of CDK2 + CCNA
- the complex of CDK2 + CCNA -| CDC6; RB1; transcription factor E2F1/transcription factor E2F2/transcription factor E2F3; CDH1 (phosphorylation)
- TGFB1/TGFB2/TGFB3 -> SMAD2/SMAD3 (indirect effect)
- the complex of SKP1/CUL1/RBX1 + SKP2 -| CDKN1B/CDKN1C; CDKN1A (ubiquitination)
- CDKN2A -| MDM2
- MDM2 -| RB1; TP53
- TP53 => CDKN1A; GADD45; SFN
- GADD45 -> PCNA
- GADD45 -| CCNB1/CCNB2/CCNB3
- PCNA -| the complex of CDK4/CDK6 + CCND1/CCND2/CCND3
- SFN -| CCNB1/CCNB2/CCNB3
- EP300 -> TP53
- PRKDC -> TP53 (phosphorylation)
- ATM/ATR -> TP53; CHEK1/CHEK2 (phosphorylation)
- CHEK1/CHEK2 -> TP53 (phosphorylation)
- CHEK1/CHEK2 -| CDC25A; CDC25B/CDC25C (phosphorylation)
- CDC25A -> CDK4/CDK6; CDK2; CDK1 (dephosphorylation)
- CDC25B/CDC25C -> CDK1 (dephosphorylation)
- TTK -> MAD1 (phosphorylation)
- MAD1 -> MAD2/MAD2L2
- CDKN2A -| the complex of CDK4/CDK6 + CCND1/CCND2/CCND3
- CDKN2C -| the complex of CDK4/CDK6 + CCND1/CCND2/CCND3
- CDKN2D -| the complex of CDK4/CDK6 + CCND1/CCND2/CCND3
- BUB1 --- BUB3
- YWHAB_Q_Z/YWHAE/YWHAG_H --- CDC25B/CDC25C
- the complex of BUB1B + MAD2/MAD2L2 + BUB3 -| APC1 group (APC1, APC2, APC3, APC4, APC5, APC6, APC7, APC8, APC10, APC11, APC12, APC13, APC15, APC16)
- the complex of CDC20 + APC1 group -| PTTG (ubiquitination)
- the complex of CDC20 + APC1 group -> the complex of CDH1 + APC1 group (indirect effect)
- PTTG -| ESP1
- ESP1 -| the complex of SMC3 + STAG1_2 + SCC1 + SMC1
- the complex of CDH1 + APC1 group -| PLK1 (ubiquitination)
- PLK1 -> CDC25B/CDC25C (phosphorylation)
- PLK1 -| PKMYT (phosphorylation)
- PKMYT -| CDK1 (phosphorylation)
- the complex of CDK7 + CCNH -> CDK1; CDK2 (phosphorylation)
- the complex of CDK1 + CCNA phosphorylates RB1
- the complex of CDK1 + CCNB1/CCNB2/CCNB3 -> PLK1 (phosphorylation)
- the complex of SKP1/CUL1/RBX1 + SKP2 -| the complex of CDK2 + CCNE (ubiquitination)
- ABL1 --- RB1
- HDAC1_2 --- RB1
- WEE1 -| CDK1 (phosphorylation)
- the complex of FBXO5 + APC1 group -| CDH1
- CDC14 -> the complex of CDH1 + APC1 group (dephosphorylation)
- TP53 =| CDKN1A
- CDKN1A -| FBXO5 (indirect effect)

Orthologs on the map:
- cyclin-dependent kinase 1 (CDK1, CDC2, K02087) [EC 2.7.11.22, 2.7.11.23]: human CDK1
- cyclin-dependent kinase 4 (CDK4, K02089) [EC 2.7.11.22]: human CDK4
- cyclin-dependent kinase 6 (CDK6, K02091) [EC 2.7.11.22]: human CDK6
- checkpoint serine/threonine-protein kinase (BUB1, K02178) [EC 2.7.11.1]: human BUB1; budding yeast BUB1
- cell cycle arrest protein BUB3 (BUB3, K02180): human BUB3; budding yeast BUB3
- cyclin-dependent kinase 7 (CDK7, K02202) [EC 2.7.11.22, 2.7.11.23]: human CDK7; budding yeast KIN28
- cyclin-dependent kinase 2 (CDK2, K02206) [EC 2.7.11.22]: human CDK2
- DNA replication licensing factor MCM5 (MCM5, CDC46, K02209) [EC 5.6.2.3]: human MCM5; budding yeast MCM5
- DNA replication licensing factor MCM7 (MCM7, CDC47, K02210) [EC 5.6.2.3]: human MCM7; budding yeast MCM7
- DNA replication licensing factor MCM4 (MCM4, CDC54, K02212) [EC 5.6.2.3]: human MCM4; budding yeast MCM4
- cell division control protein 6 (CDC6, K02213): human CDC6; budding yeast CDC6
- cell division control protein 7 (CDC7, K02214) [EC 2.7.11.1]: human CDC7; budding yeast CDC7
- serine/threonine-protein kinase CHEK1 (CHEK1, K02216) [EC 2.7.11.1]: human CHEK1; budding yeast CHK1
- separase (ESP1, K02365) [EC 3.4.22.49]: human ESPL1; budding yeast ESP1
- mitotic spindle assembly checkpoint protein MAD2 (MAD2, K02537): human MAD2L1; budding yeast MAD2
- DNA replication licensing factor MCM2 (MCM2, K02540) [EC 5.6.2.3]: human MCM2; budding yeast MCM2
- DNA replication licensing factor MCM3 (MCM3, K02541) [EC 5.6.2.3]: human MCM3; budding yeast MCM3
- DNA replication licensing factor MCM6 (MCM6, K02542) [EC 5.6.2.3]: human MCM6; budding yeast MCM6
- origin recognition complex subunit 1 (ORC1, K02603): human ORC1; budding yeast ORC1
- origin recognition complex subunit 2 (ORC2, K02604): human ORC2; budding yeast ORC2
- origin recognition complex subunit 3 (ORC3, K02605): human ORC3; budding yeast ORC3
- origin recognition complex subunit 4 (ORC4, K02606): human ORC4; budding yeast ORC4
- origin recognition complex subunit 5 (ORC5, K02607): human ORC5; budding yeast ORC5
- origin recognition complex subunit 6 (ORC6, K02608): human ORC6; budding yeast ORC6
- glycogen synthase kinase 3 beta (GSK3B, K03083) [EC 2.7.11.26]: human GSK3B
- S-phase kinase-associated protein 1 (SKP1, CBF3D, K03094): human SKP1; budding yeast SKP1
- cullin 1 (CUL1, CDC53, K03347): human CUL1; budding yeast CDC53
- anaphase-promoting complex subunit 1 (APC1, ANAPC1, K03348): human ANAPC1; budding yeast APC1
- anaphase-promoting complex subunit 2 (APC2, ANAPC2, K03349): human ANAPC2; budding yeast APC2
- anaphase-promoting complex subunit 3 (APC3, CDC27, K03350): human CDC27; budding yeast CDC27
- anaphase-promoting complex subunit 4 (APC4, ANAPC4, K03351): human ANAPC4; budding yeast APC4
- anaphase-promoting complex subunit 5 (APC5, ANAPC5, K03352): human ANAPC5; budding yeast APC5
- anaphase-promoting complex subunit 6 (APC6, CDC16, K03353): human CDC16; budding yeast CDC16
- anaphase-promoting complex subunit 7 (APC7, ANAPC7, K03354): human ANAPC7
- anaphase-promoting complex subunit 8 (APC8, CDC23, K03355): human CDC23; budding yeast CDC23
- anaphase-promoting complex subunit 10 (APC10, ANAPC10, K03357): human ANAPC10; budding yeast DOC1
- anaphase-promoting complex subunit 11 (APC11, ANAPC11, K03358): human ANAPC11; budding yeast APC11
- anaphase-promoting complex subunit 12 (APC12, CDC26, K03359): human CDC26; budding yeast CDC26
- cell division cycle 20, cofactor of APC complex (CDC20, K03363): human CDC20; budding yeast CDC20
- cell division cycle 20-like protein 1, cofactor of APC complex (CDH1, FZR1, K03364): human FZR1; budding yeast CDH1
- serine/threonine-protein phosphatase 2A regulatory subunit A (PPP2R1, K03456): human PPP2R1A, PPP2R1B; budding yeast TPD3
- E3 ubiquitin-protein ligase RBX1 (RBX1, ROC1, K03868) [EC 2.3.2.32]: human RBX1; budding yeast HRT1
- F-box and leucine-rich repeat protein 1 (S-phase kinase-associated protein 2) (SKP2, FBXL1, K03875): human SKP2
- Myc proto-oncogene protein (MYC, K04377): human MYC
- serine/threonine-protein phosphatase 2A catalytic subunit (PPP2C, K04382) [EC 3.1.3.16]: human PPP2CA, PPP2CB; budding yeast PPH21, PPH22
- growth arrest and DNA-damage-inducible protein (GADD45, K04402): human GADD45G, GADD45A, GADD45B
- tumor protein p53 (TP53, P53, K04451): human TP53
- E1A/CREB-binding protein (EP300, CREBBP, K04498) [EC 2.3.1.48]: human CREBBP, EP300
- mothers against decapentaplegic homolog 2 (SMAD2, K04500): human SMAD2, SMAD3
- mothers against decapentaplegic homolog 4 (SMAD4, K04501): human SMAD4
- G1/S-specific cyclin-D1 (CCND1, K04503): human CCND1
- retinoblastoma-like protein 1 (RBL1, K04681): human RBL1
- transcription factor E2F4/5 (E2F4_5, K04682): human E2F4, E2F5
- transcription factor Dp-1 (TFDP1, K04683): human TFDP1
- cyclin-dependent kinase inhibitor 2B (CDKN2B, P15, K04685): human CDKN2B
- serine-protein kinase ATM (ATM, TEL1, K04728) [EC 2.7.11.1]: human ATM; budding yeast TEL1
- proliferating cell nuclear antigen (PCNA, K04802): human PCNA; budding yeast POL30
- M-phase inducer phosphatase 2 (CDC25B, K05866) [EC 3.1.3.48]: human CDC25B
- M-phase inducer phosphatase 3 (CDC25C, K05867) [EC 3.1.3.48]: human CDC25C
- G2/mitotic-specific cyclin-B1 (CCNB1, K05868): human CCNB3, CCNB1, CCNB2
- histone deacetylase 1/2 (HDAC1_2, K06067) [EC 3.5.1.98]: human HDAC1, HDAC2; budding yeast RPD3
- retinoblastoma-associated protein (RB1, K06618): human RB1
- abelson tyrosine-protein kinase 1 (ABL1, K06619) [EC 2.7.10.2]: human ABL1
- transcription factor E2F3 (K06620): human E2F1, E2F3
- cyclin-dependent kinase inhibitor 2A (CDKN2A, P16, K06621): human CDKN2A
- cyclin-dependent kinase inhibitor 2C (CDKN2C, P18, K06622): human CDKN2C
- cyclin-dependent kinase inhibitor 2D (CDKN2D, P19, K06623): human CDKN2D
- cyclin-dependent kinase inhibitor 1B (CDKN1B, P27, K06624): human CDKN1B
- cyclin-dependent kinase inhibitor 1A (CDKN1A, P21, K06625): human CDKN1A
- G1/S-specific cyclin-E1 (CCNE, K06626): human CCNE1, CCNE2
- cyclin-A (CCNA, K06627): human CCNA2, CCNA1
- cell division control protein 45 (CDC45, K06628): human CDC45; budding yeast CDC45
- protein DBF4 (DBF4, ASK, K06629): human DBF4, DBF4B
- 14-3-3 protein epsilon (YWHAE, K06630): human YWHAE; budding yeast BMH2, BMH1
- polo-like kinase 1 (PLK1, K06631) [EC 2.7.11.21]: human PLK1
- wee1-like protein kinase (WEE1, K06632) [EC 2.7.11.1]: human WEE2, WEE1
- membrane-associated tyrosine- and threonine-specific cdc2-inhibitory kinase (PKMYT, K06633) [EC 2.7.11.1]: human PKMYT1
- cyclin H (CCNH, K06634): human CCNH; budding yeast CCL1
- securin (PTTG, K06635): human PTTG2, PTTG1
- structural maintenance of chromosome 1 (SMC1, K06636): human SMC1B, SMC1A; budding yeast SMC1
- mitotic checkpoint serine/threonine-protein kinase BUB1 beta (BUB1B, BUBR1, K06637) [EC 2.7.11.1]: human BUB1B
- cell division cycle 14 (CDC14, K06639) [EC 3.1.3.16, 3.1.3.48]: human CDC14C, CDC14B, CDC14A; budding yeast CDC14
- serine/threonine-protein kinase ATR (ATR, K06640) [EC 2.7.11.1]: human ATR
- serine/threonine-protein kinase CHEK2 (CHEK2, K06641) [EC 2.7.11.1]: human CHEK2; budding yeast DUN1
- DNA-dependent protein kinase catalytic subunit (PRKDC, K06642) [EC 2.7.11.1]: human PRKDC
- E3 ubiquitin-protein ligase Mdm2 (MDM2, K06643) [EC 2.3.2.27]: human MDM2
- stratifin (SFN, K06644): human SFN
- M-phase inducer phosphatase 1 (CDC25A, K06645) [EC 3.1.3.48]: human CDC25A
- structural maintenance of chromosome 3 (chondroitin sulfate proteoglycan 6) (SMC3, CSPG6, K06669): human SMC3; budding yeast SMC3
- cohesin complex subunit SCC1 (SCC1, MCD1, K06670): human RAD21; budding yeast MCD1
- cohesin complex subunit SA-1/2 (STAG1_2, SCC3, K06671): human STAG1, STAG2; budding yeast IRR1
- cohesin loading factor subunit SCC2 (SCC2, NIPBL, K06672): human NIPBL; budding yeast SCC2
- mitotic spindle assembly checkpoint protein MAD1 (MAD1, K06679): human MAD1L1; budding yeast MAD1
- serine/threonine-protein kinase TTK/MPS1 (TTK, MPS1, K08866) [EC 2.7.12.1]: human TTK; budding yeast MPS1
- transcription factor E2F2 (K09389): human E2F2
- transcription factor Dp-2 (TFDP2, K09392): human TFDP2
- cyclin-dependent kinase inhibitor 1C (CDKN1C, P57, K09993): human CDKN1C
- G1/S-specific cyclin-D2 (CCND2, K10151): human CCND2
- G1/S-specific cyclin-D3 (CCND3, K10152): human CCND3
- F-box protein 5 (FBXO5, EMI1, K10292): human FBXO5
- zinc finger and BTB domain-containing protein 17 (ZBTB17, MIZ1, K10500): human ZBTB17
- chromatin licensing and DNA replication factor 1 (CDT1, K10727): human CDT1
- transcriptional regulator ATRX (ATRX, K10779): human ATRX
- MAternally affected uncoordination (MAU2, K11266): human MAU2
- sister chromatid cohesion protein PDS5 (PDS5, K11267): human PDS5B, PDS5A; budding yeast PDS5
- N-acetyltransferase (ESCO, ECO1, K11268) [EC 2.3.1.-]: human ESCO1, ESCO2; budding yeast ECO1
- chromosome transmission fidelity protein 1 (DDX11, CHL1, K11273) [EC 5.6.2.7]: human DDX11; budding yeast CHL1
- histone deacetylase 8 (HDAC8, K11405) [EC 3.5.1.98]: human HDAC8
- aurora kinase B (AURKB, K11479) [EC 2.7.11.1]: human AURKB
- protein CASC5 (CASC5, KNL1, K11542): human KNL1
- kinetochore protein NDC80 (NDC80, HEC1, K11547): human NDC80; budding yeast NDC80
- shugoshin-like 1 (SGOL1, K11580): human SGO1
- serine/threonine-protein phosphatase 2A regulatory subunit B' (PPP2R5, K11584): human PPP2R5A, PPP2R5B, PPP2R5C, PPP2R5D, PPP2R5E; budding yeast RTS1
- anaphase-promoting complex subunit 13 (APC13, ANAPC13, K12456): human ANAPC13
- transforming growth factor beta-1 (TGFB1, K13375): human TGFB1
- transforming growth factor beta-2 (TGFB2, K13376): human TGFB2
- transforming growth factor beta-3 (TGFB3, K13377): human TGFB3
- mitotic spindle assembly checkpoint protein MAD2B (MAD2L2, K13728): human MAD2L2
- 14-3-3 protein beta/theta/zeta (YWHAB_Q_Z, K16197): human YWHAQ, YWHAB, YWHAZ
- 14-3-3 protein gamma/eta (YWHAG_H, K16198): human YWHAG, YWHAH
- retinoblastoma-like protein 2 (RBL2, K16332): human RBL2
- sororin (CDCA5, K17390): human CDCA5
- transcription factor E2F1 (K17454): human E2F1
- G2/mitotic-specific cyclin-B2 (CCNB2, K21770): human CCNB2
- G2/mitotic-specific cyclin-B3 (CCNB3, K21771): human CCNB3
- pachytene checkpoint protein 2 (TRIP13, K22399): human TRIP13; budding yeast PCH2
- mothers against decapentaplegic homolog 3 (SMAD3, K23605): human SMAD3
- wings apart-like protein (WAPL, K25163): human WAPL
- anaphase-promoting complex subunit 15 (APC15, ANAPC15, K25228): human ANAPC15
- anaphase-promoting complex subunit 16 (APC16, ANAPC16, K25229): human ANAPC16
- MAD2L1-binding protein (MAD2L1BP, K26093): human MAD2L1BP
- Mdm2-binding protein (MTBP, K26116): human MTBP
- Treslin (TICRR, K26117): human TICRR

This pathway is Cell cycle.
KEGG reference pathway map04110
Class: Cellular Processes > Cell growth and death

Mitotic cell cycle progression is accomplished through a reproducible sequence of events, DNA replication (S phase) and mitosis (M phase) separated temporally by gaps known as G1 and G2 phases. Cyclin-dependent kinases (CDKs) are key regulatory enzymes, each consisting of a catalytic CDK subunit and an activating cyclin subunit. CDKs regulate the cell's progression through the phases of the cell cycle by modulating the activity of key substrates. Downstream targets of CDKs include transcription factor E2F and its regulator Rb. Precise activation and inactivation of CDKs at specific points in the cell cycle are required for orderly cell division. Cyclin-CDK inhibitors (CKIs), such as p16Ink4a, p15Ink4b, p27Kip1, and p21Cip1, are involved in the negative regulation of CDK activities, thus providing a pathway through which the cell cycle is negatively regulated. Eukaryotic cells respond to DNA damage by activating signaling pathways that promote cell cycle arrest and DNA repair. In response to DNA damage, the checkpoint kinase ATM phosphorylates and activates Chk2, which in turn directly phosphorylates and activates p53 tumor suppressor protein. p53 and its transcriptional targets play an important role in both G1 and G2 checkpoints. ATR-Chk1-mediated protein degradation of Cdc25A protein phosphatase is also a mechanism conferring intra-S-phase checkpoint activation.

Network elements (human):
- MDM2-p21-Cell cycle G1/S (N00066)
- p16-Cell cycle G1/S (N00069)
- p15-Cell cycle G1/S (N00090)
- p27-Cell cycle G1/S (N00091)
- p300-p21-Cell cycle G1/S (N00347)
- CDC25-Cell cycle G2/M (N00455)
- WEE1-Cell cycle G2/M (N00459)
- Spindle assembly checkpoint signaling (N00493)
- ATR-p21-Cell cycle G2/M (N00499)
- MDM2-p21-Cell cycle G1/S (N00536)
- DNA replication licensing (N01468)
- Cohesin loading (N01482)
- Cohesin acetylation (N01483)
- Establishment of cohesion (N01484)
- Cohesin dissociation in prophase (N01485)
- Cohesin dissociation in anaphase (N01486)
- Recruitment and formation of the MCC (N01529)
- Disassembly of MCC (N01533)

Related pathways:
- DNA replication (map03030)
- MAPK signaling pathway (map04010)
- Ubiquitin mediated proteolysis (map04120)
- Apoptosis (map04210)

Cross-references:
- GO: 0000278

References:
- Matsuoka S et al. D-type cyclin-binding regions of proliferating cell nuclear antigen. J Biol Chem 269:11030-6 (1994) PMID:7908906
- Welch PJ and Wang JY. A C-terminal protein-binding domain in the retinoblastoma protein regulates nuclear c-Abl tyrosine kinase in the cell cycle. Cell 75:779-90 (1993) PMID:8242749
- Macaluso M et al. Rb family proteins as modulators of gene expression and new aspects regarding the interaction with chromatin remodeling enzymes. Oncogene 25:5263-7 (2006) doi:10.1038/sj.onc.1209680
- Cobrinik D. Pocket proteins and cell cycle control. Oncogene 24:2796-809 (2005) doi:10.1038/sj.onc.1208619
- Boutros R et al. CDC25 phosphatases in cancer cells: key players? Good targets? Nat Rev Cancer 7:495-507 (2007) doi:10.1038/nrc2169
- Diehl JA et al. Glycogen synthase kinase-3beta regulates cyclin D1 proteolysis and subcellular localization. Genes Dev 12:3499-511 (1998) PMID:9832503
- Klein EA and Assoian RK. Transcriptional regulation of the cyclin D1 gene at a glance. J Cell Sci 121:3853-7 (2008) doi:10.1242/jcs.039131
- Sherr CJ and Roberts JM. CDK inhibitors: positive and negative regulators of G1-phase progression. Genes Dev 13:1501-12 (1999) doi:10.1101/gad.13.12.1501
- Shi Y and Massague J. Mechanisms of TGF-beta signaling from cell membrane to the nucleus. Cell 113:685-700 (2003) doi:10.1016/S0092-8674(03)00432-X
- Kamura T et al. Degradation of p57Kip2 mediated by SCFSkp2-dependent ubiquitylation. Proc Natl Acad Sci U S A 100:10231-6 (2003) doi:10.1073/pnas.1831009100
- Bond M et al. Biphasic effect of p21Cip1 on smooth muscle cell proliferation: role of PI 3-kinase and Skp2-mediated degradation. Cardiovasc Res 69:198-206 (2006) doi:10.1016/j.cardiores.2005.08.020
- Harris SL and Levine AJ. The p53 pathway: positive and negative feedback loops. Oncogene 24:2899-908 (2005) doi:10.1038/sj.onc.1208615
- Vogelstein B et al. Surfing the p53 network. Nature 408:307-10 (2000) doi:10.1038/35042675
- Smith ML et al. Interaction of the p53-regulated protein Gadd45 with proliferating cell nuclear antigen. Science 266:1376-80 (1994) PMID:7973727
- Petersen BO et al. Phosphorylation of mammalian CDC6 by cyclin A/CDK2 regulates its subcellular localization. EMBO J 18:396-410 (1999) PMID:9889196
- Sheu YJ and Stillman B. Cdc7-Dbf4 phosphorylates MCM proteins via a docking site-mediated mechanism to promote S phase progression. Mol Cell 24:101-13 (2006) doi:10.1016/j.molcel.2006.07.033
- Martinez AM et al. Dual phosphorylation of the T-loop in cdk7: its role in controlling cyclin H binding and CAK activity. EMBO J 16:343-54 (1997) PMID:9029154
- Lolli G and Johnson LN. CAK-Cyclin-dependent Activating Kinase: a key kinase in cell cycle control and a target for drugs? Cell Cycle 4:572-7 (2005) doi:10.4161/cc.4.4.1607
- Musacchio A and Salmon ED. The spindle-assembly checkpoint in space and time. Nat Rev Mol Cell Biol 8:379-93 (2007) doi:10.1038/nrm2163
- Uhlmann F. Chromosome cohesion and separation: from men and molecules. Curr Biol 13:R104-14 (2003) doi:10.1016/S0960-9822(03)00039-3
- Stegmeier F and Amon A. Closing mitosis: the functions of the Cdc14 phosphatase and its regulation. Annu Rev Genet 38:203-32 (2004) doi:10.1146/annurev.genet.38.072902.093051
- Moustakas A and Kardassis D. Regulation of the human p21/WAF1/Cip1 promoter in hepatic cells by functional interactions between Sp1 and Smad family members. Proc Natl Acad Sci U S A 95:6733-8 (1998) PMID:9618481
- de Boer HR et al. Controlling the response to DNA damage by the APC/C-Cdh1. Cell Mol Life Sci 73:949-60 (2016) doi:10.1007/s00018-015-2096-7
- Qiao X et al. APC/C-Cdh1: from cell cycle to cellular differentiation and genomic integrity. Cell Cycle 9:3904-12 (2010) doi:10.4161/cc.9.19.13585
- PubMed ids linked to this entry: 10385618, 11099028, 12573239, 12809600, 12925736, 15568976, 15838516, 15838523, 15876871, 16212951, 16936746, 17018296, 17426725, 17568790, 19020303, 20935501, 26650195, 7908906, 7973727, 8242749, 9618481, 9832503, 9889196, 9029154
